Pathway figure: Hypoxic glioma‐derived extracellular vesicles harboring MicroRNA‐10b‐5p enhance M2 polarization of macrophages to promote the development of glioma
Paper: Hypoxic glioma‐derived extracellular vesicles harboring MicroRNA‐10b‐5p enhance M2 polarization of macrophages to promote the development of glioma. Bingzhen Li, et al. CNS Neurosci Ther. 2022 Nov;28(11):1733-1747. PMC9532931, F8

Caption: Regulatory mechanism of hypoxic glioma‐derived EVs in glioma. Hypoxic glioma‐derived EVs harboring miR‐10b‐5p into macrophages reduced NEDD4L expression, thus diminishing the promotion of NEDD4L on the ubiquitylation and degradation of PIK3CA and increasing PIK3CA expression to activate the PI3K/AKT pathway. In this way, M2 polarization of macrophages was promoted, ultimately potentiating the proliferation, migration, and invasion of glioma cells
